# KCNIP3 (potassium voltage-gated channel interacting protein 3)

Organism: Homo sapiens
Source: CollecTRI
Content: signed transcription factor to target gene interactions collected from curated and text-mined resources

Repressed targets (3):
- GCM1 (GCM transcription factor 1): ExTRI, TRRUST; PMID 23300953
- PDYN (prodynorphin): ExTRI, SIGNOR; PMID 12667101, 15181011, 18507845, 21167062, 21660149
- SLC8A3 (solute carrier family 8 member A3): ExTRI, TRRUST; PMID 16306395

Targets with no sign in the literature, counted as activated by default (13):
- CDKN1A (cyclin dependent kinase inhibitor 1A): ExTRI; PMID 23187802
- KIF23 (kinesin family member 23): ExTRI; PMID 23650552
- CACNA1C (calcium voltage-gated channel subunit alpha1 C): ExTRI; PMID 21486818
- CALCA (calcitonin related polypeptide alpha): ExTRI; PMID 16840549
- CDK1 (cyclin dependent kinase 1): ExTRI; PMID 19725879
- NPFF (neuropeptide FF-amide peptide precursor): ExTRI; PMID 16515822
- CAMK2A (calcium/calmodulin dependent protein kinase II alpha): ExTRI; PMID 21486818
- FMR1 (fragile X messenger ribonucleoprotein 1): ExTRI; PMID 22867433
- TG (thyroglobulin): ExTRI, NTNU curated, TRRUST; PMID 15181011
- GFAP (glial fibrillary acidic protein): ExTRI; PMID 18579744, 19238593
- PLK4 (polo like kinase 4): ExTRI; PMID 24071582
- HRK (harakiri, BCL2 interacting protein): ExTRI; PMID 11331593, 21564512
- IL3 (interleukin 3): ExTRI; PMID 11331593
